DOLK
Organism: Homo sapiens
Identifier: Q9UPQ8
Protein name: Dolichol kinase

Regulation collected from pathway and interaction resources:
- Binding partners, no direction known: EDA [HuRI, IntAct; PMID 25416956, 32296183]; KCNA3 [HINT, HuRI, IntAct; PMID 26871637, 32296183]; KCNA6 [HINT, IntAct; PMID 33961781, 32296183]; LRRC4C [HINT, HuRI, IntAct; PMID 33961781, 32296183]

Intercellular roles and location: intracellular, transmembrane